Organism: Arabidopsis thaliana
Source: PlantGSEA

Genes (48):
SAUR63 ETP1 AT4G14330 CCR2 CCA1 AT1G36940 MIF1 AT5G42250 AT3G06390 LZF1 AT3G59430 RAV1 AT1G23390 MLP329 AT5G61590 STR18 CIPK20 GolS4 OFP15 OFP16 AT3G51660 AT1G31950 AGP13 AT1G68110 AT1G78990
AT5G55720 AT5G06800 AT1G78780 AT2G05540 HRS1 MYB3 RCI2B AT2G16980 LNG2 NRT2.3 CYP71B26 AT4G05070 AT1G20030 MYBL2 AT1G01240 AT3G06070 AT3G54500 AT3G29760 AT2G41480 XTH15 AT1G56300 AT3G26050 AT4G14060

Down-regulated genotype (elf3) x temperature of 16 interaction (p<0.01, uncorrected) (Table S4 PubmedID:19187043)

Set: STRASSER_ELF3X16-TEMPERATURE_DN
Plants regulate their time to flowering by gathering information from the environment. Photoperiod and temperature are among the most important environmental variables. Sub-optimal, but not near-freezing, temperatures regulate flowering through the thermosensory pathway, which overlaps with the autonomous pathway. Here we show that ambient temperature regulates flowering by two genetically distinguishable pathways, one requiring TFL1 and another requiring ELF3. The delay in flowering time observed at lower temperatures was partially suppressed in single elf3 and tfl1 mutants, whereas double elf3 tfl1 mutants were insensitive to temperature. tfl1 mutations abolished the temperature response in cryptochrome mutants that are deficient in photoperiod perception, but not in phyB mutants, which have a constitutive photoperiodic response. In contrast to tfl1, elf3 mutations were able to suppress the temperature response in phyB mutants, but not in cryptochrome mutants. Gene expression profiles revealed that the tfl1 and elf3 effects are due to the activation of different sets of genes, and identified CCA1 and SOC1/AGL20 as being important cross-talk points. Finally, genome-wide gene expression analysis strongly suggests a general and complementary role for ELF3 and TFL1 in temperature signalling
Authors: Liming Lai and Xijin Ge
Collection: Literature
